MNXR206830: reaction in the MetaNetX namespace

Reaction: adenosine 3',5'-bisphosphate (MNXM1103458) + keratan sulfate II (core 2-linked) (MNXM1560636) + H(+) (MNXM1) = 3'-phosphoadenylyl sulfate (MNXM1104555) + keratan sulfate II biosynthesis, precursor 10 (MNXM1560638)
Mass and charge balanced.
Compounds:
- adenosine 3',5'-bisphosphate (MNXM1103458; chebi:58343), C10H11N5O10P2, charge -4, SMILES NC1=NC=NC2=C1N=CN2[C@@H]1O[C@H](COP(=O)([O-])[O-])[C@@H](OP(=O)([O-])[O-])[C@H]1O
- keratan sulfate II (core 2-linked) (MNXM1560636; vmhM:ksii_core2), C84H130N7O70S3, charge -9, SMILES CC([O-])=N[C@@H]1[C@H](OC2[C@@H](CO)O[C@H](OC3[C@@H](CO)OC(OC[C@H](N)C(=O)[O-])[C@H](N=C(C)[O-])[C@H]3O)[C@H](O)[C@H]2O)O[C@@H](CO)[C@H](O[C@]2(C(=O)[O-])C[C@H](O)[C@@H](N=C(C)[O-])[C@H]([C@H](OC3O[C@H](CO)[C@H](OC4O[C@@H](CO)[C@H](OC5O[C@H](CO)[C@H](O[C@@H]6O[C@@H](CO)[C@H](OS(=O)(=O)O[C@H]7O[C@H](CO)[C@H](O[C@@H]8O[C@@H](CO)[C@H](OS(=O)(=O)O[C@H]9O[C@H](CO)[C@H](OS(=O)(=O)[O-])[C@H](O)[C@H]9O)[C@@H](O)[C@@H]8N=C(C)[O-])[C@H](O)[C@H]7O)[C@@H](O)[C@@H]6N=C(C)[O-])[C@H](O)[C@H]5O)[C@@H](O)[C@@H]4N=C(C)[O-])[C@H](O)[C@H]3O)[C@H](O)CO)O2)[C@H]1O
- H(+) (MNXM1; mnx:PROTON), H, charge 1, SMILES [H+]
- 3'-phosphoadenylyl sulfate (MNXM1104555; chebi:58339), C10H11N5O13P2S, charge -4, SMILES NC1=NC=NC2=C1N=CN2[C@@H]1O[C@H](COP(=O)([O-])OS(=O)(=O)[O-])[C@@H](OP(=O)([O-])[O-])[C@H]1O
- keratan sulfate II biosynthesis, precursor 10 (MNXM1560638; vmhM:ksii_core2_pre10), C84H131N7O67S2, charge -8, SMILES CC([O-])=N[C@@H]1[C@H](OC2[C@@H](CO)O[C@H](OC3[C@@H](CO)OC(OC[C@H](N)C(=O)[O-])[C@H](N=C(C)[O-])[C@H]3O)[C@H](O)[C@H]2O)O[C@@H](CO)[C@H](O[C@]2(C(=O)[O-])C[C@H](O)[C@@H](N=C(C)[O-])[C@H]([C@H](OC3O[C@H](CO)[C@H](OC4O[C@@H](CO)[C@H](OC5O[C@H](CO)[C@H](O[C@@H]6O[C@@H](CO)[C@H](OS(=O)(=O)O[C@H]7O[C@H](CO)[C@H](O[C@@H]8O[C@@H](CO)[C@H](OS(=O)(=O)O[C@H]9O[C@H](CO)[C@H](O)[C@H](O)[C@H]9O)[C@@H](O)[C@@H]8N=C(C)[O-])[C@H](O)[C@H]7O)[C@@H](O)[C@@H]6N=C(C)[O-])[C@H](O)[C@H]5O)[C@@H](O)[C@@H]4N=C(C)[O-])[C@H](O)[C@H]3O)[C@H](O)CO)O2)[C@H]1O

The same reaction in each source database:
- VMH S6T3g: keratan sulfate II biosynthesis, precursor 10 + Phosphoadenosine phosphosulfate => h + adenosine 3,5-bismonophosphate(4-) + keratan sulfate II (core 2-linked)
